L-lysine biosynthesis via DAP pathway in Helicobacter pylori (strain HPAG1)

Class: Amino-acid biosynthesis

Sub-pathway: (S)-tetrahydrodipicolinate from L-aspartate
Step 3 of 4: 4-hydroxy-tetrahydrodipicolinate synthase, gene dapA (HPAG1_0433), UniProt Q1CU72, EC 4.3.3.7
  L-aspartate 4-semialdehyde + pyruvate = (2S,4S)-4-hydroxy-2,3,4,5-tetrahydrodipicolinate + H2O + H(+) [RHEA:34171]
  Location: Cytoplasm
  Evidence for the pathway: by sequence model
Step 4 of 4: 4-hydroxy-tetrahydrodipicolinate reductase, gene dapB (HPAG1_0484), UniProt Q1CU21, EC 1.17.1.8
  (S)-2,3,4,5-tetrahydrodipicolinate + NAD(+) + H2O = (2S,4S)-4-hydroxy-2,3,4,5-tetrahydrodipicolinate + NADH + H(+) [RHEA:35323]
  (S)-2,3,4,5-tetrahydrodipicolinate + NADP(+) + H2O = (2S,4S)-4-hydroxy-2,3,4,5-tetrahydrodipicolinate + NADPH + H(+) [RHEA:35331]
  Location: Cytoplasm
  Evidence for the pathway: by sequence model

Sub-pathway: LL-2,6-diaminopimelate from (S)-tetrahydrodipicolinate (succinylase route)
Step 3 of 3: Succinyl-diaminopimelate desuccinylase, gene dapE (HPAG1_0213), UniProt Q1CUU2, EC 3.5.1.18
  N-succinyl-(2S,6S)-2,6-diaminopimelate + H2O = (2S,6S)-2,6-diaminopimelate + succinate [RHEA:22608]
  Cofactors: Zn(2+), Co(2+)
  Function: Catalyzes the hydrolysis of N-succinyl-L,L-diaminopimelic acid (SDAP), forming succinate and LL-2,6-diaminopimelate (DAP), an intermediate involved in the bacterial biosynthesis of lysine and meso-diaminopimelic acid, an essential component of bacterial cell walls.
  Evidence for the pathway: by sequence model

Sub-pathway: DL-2,6-diaminopimelate from LL-2,6-diaminopimelate
Step 1 of 1: Diaminopimelate epimerase, gene dapF (HPAG1_0545), UniProt Q1CTW0, EC 5.1.1.7
  (2S,6S)-2,6-diaminopimelate = meso-2,6-diaminopimelate [RHEA:15393]
  Location: Cytoplasm
  Evidence for the pathway: by sequence model
